MNXR171362: reaction in the MetaNetX namespace

Reaction: H(+) (MNXM1) + D-maltotetraonate (MNXM747022) = D-maltotetraono-1,5-lactone (MNXM747017) + H2O (WATER)
Mass and charge balanced.
Compounds:
- H(+) (MNXM1; mnx:PROTON), H, charge 1, SMILES [H+]
- D-maltotetraonate (MNXM747022; chebi:143190), C24H41O22, charge -1, SMILES O=C([O-])[C@H](O)[C@@H](O)[C@H](O[C@H]1O[C@H](CO)[C@@H](O[C@H]2O[C@H](CO)[C@@H](O[C@H]3O[C@H](CO)[C@@H](O)[C@H](O)[C@H]3O)[C@H](O)[C@H]2O)[C@H](O)[C@H]1O)[C@H](O)CO
- D-maltotetraono-1,5-lactone (MNXM747017; chebi:143185), C24H40O21, charge 0, SMILES O=C1O[C@H](CO)[C@@H](O[C@H]2O[C@H](CO)[C@@H](O[C@H]3O[C@H](CO)[C@@H](O[C@H]4O[C@H](CO)[C@@H](O)[C@H](O)[C@H]4O)[C@H](O)[C@H]3O)[C@H](O)[C@H]2O)[C@H](O)[C@H]1O
- H2O (WATER; mnx:WATER), H2O, charge 0, SMILES [H]O[H]

The same reaction in each source database:
- Rhea 59712: D-maltotetraono-1,5-lactone + H2O = D-maltotetraonate + H(+)
